Straboviridae capsid assembly protein Gp31
KEGG ortholog K26803
Symbol: gp31

Pathways:
- Virion - Bacteriophages T4 and T7 (map03259)

Functional classification:
- KEGG Orthology (KO) > Brite Hierarchies > Viral protein families > Viral proteins
- Viral proteins > dsDNA viruses (phages) > Escherichia phage

References:
- Nivinskas R and Black LW. Cloning, sequence, and expression of the temperature-dependent phage T4 capsid assembly gene 31. Gene 73:251-7 (1988) PMID:3072258
- van der Vies SM et al. Bacteriophage T4 encodes a co-chaperonin that can substitute for Escherichia coli GroES in protein folding. Nature 368:654-6 (1994) PMID:7908418
